Operon: kduI
Organism: Escherichia coli K-12 MG1655
Source: RegulonDB 14.5
Location: 2983288-2984124, reverse strand
Promoter sequences: the transcription start is the capital letter

Genes in order:
1. kduI (b2843): 5-dehydro-4-deoxy-D-glucuronate isomerase

Transcription units:
- kduI; repressed by Nac. Weak evidence.
